Pathway figure: Pathways involved in folate-dependent methionine transmethylation and transsulfuration
Paper: Metabolic endophenotype and related genotypes are associated with oxidative stress in children with autism. S. Jill James, et al. Am J Med Genet B Neuropsychiatr Genet. ;141B(8):947-956. PMC2610366, Figure 1
Candidate Homo sapiens genes, from OCR of the figure and alias matching: HLA-DRB1, MTHFR, CBS

Caption: An overview of the pathways involved in folate-dependent methionine transmethylation and transsulfuration. Methylenetetrahydrofolate (MTHFR) catalyzes the synthesis of 5-methyltetrahydrofolate (5-CH3-THF) from 5,10,methylenetetrahydrofolfate (5,10-CH2THF). The methyl group from 5-CH3THF is transferred to homocysteine to regenerate methionine via the folate/B12-dependent methionine synthase (MS) reaction. Methionine synthase reductase (MSR) maintains the B12 cofactor in a reduced state for optimal MS activity. Methionine is then activated to S-adenosylmethionine (SAM), the major methyl donor for multiple cellular methyltransferase (MTase) reactions. After methyl group transfer, SAM is converted to SAH which is further metabolized to homocysteine and adenosine by a reversible reaction catalyzed by SAH hydrolase (SAHH). Homocysteine may be permanently removed from the methionine cycle by irreversible conversion to cystathionine by B6-dependent cystathionine beta synthase (CBS) which initiates the transsulfuration pathway. Cystathionine is subsequently converted to cysteine, the rate limiting amino acid for the synthesis of the tripeptide, glutathione (Glu-Cys-Gly). Reduced active glutathione (GSH) is in dynamic equilibrium with the oxidized disulfide GSSG form of glutathione. Reduced folates are transported from the plasma into the cell by the reduced folate carrier (RFC). Transport of folate into the intestinal mucosa is mediated by glutamate carboxypepsidase II (GCPII). Vitamin B12 is transported into the cell bound to the B12 transport protein transcobalmin II (TCII)
